SynGO synapse annotation of Rpl37a
GO-CAM causal activity model. Organism: Mus musculus.
Rationale: 14/5/2018 Pim rule: NAS_CPLX_1 rationale: Polyribosomes are present in dendritic spines (PMID:12165474, electron microscopy). RL37A is a generally accepted constituent of the ribosome. No functions of RL37A are known independent from the ribosomal complex. Inference to term 'ribosome (GO:0005840)' part_of 'postsynapse (GO:0098794)' is trivial. C_ref CC: PMID:12165474 (dendritic spine head) P_inf CC: SynGO ID #3172 P_inf CC additional: - Distler et al.(2014), PMID:25211037, Table S1, prep:synapse Complex membership: RL37A protein is a fixed member of the 60S ribosomal subunit complex. - Shown in crystal structure (PMID:28138070, see Fig.1, name: eL43) - GO annotations to 'structural constituent of ribosome' (ISO and IEA). Experimental description: "In-depth protein profiling of the postsynaptic density from mouse hippocampus using data-independent acquisition proteomics."
Gene products: Rpl37a

Annotated activities:
1. activity of Rpl37a [author statement without traceable support: PMID 25211037]
   occurs in: ribosome (part of postsynapse) [PMID 25211037]